Organism: Lacticaseibacillus casei (strain BL23) (Lactobacillus casei)

Member: tRNA (guanine-N(7)-)-methyltransferase, gene trmB (LCABL_19350), UniProt B3WF63, EC 2.1.1.33
  guanosine(46) in tRNA + S-adenosyl-L-methionine = N(7)-methylguanosine(46) in tRNA + S-adenosyl-L-homocysteine [RHEA:42708]
  Function: Catalyzes the formation of N(7)-methylguanine at position 46 (m7G46) in tRNA.
  Evidence for the pathway: by sequence model

Pathway: N(7)-methylguanine-tRNA biosynthesis (trna modification) in Lacticaseibacillus casei (strain BL23) (Lactobacillus casei).
